Sphingosine-1-phosphate lyase (DPL1, YDR294C, UniProt Q05567); also called SP-lyase, ySPL, Bestowed of sphingosine tolerance 1, Sphingosine-1-phosphate aldolase

Organism: Saccharomyces cerevisiae S288C
EC: 4.1.2.-, 4.1.2.27
General function: Involved in carboxy-lyase activity
Specific function: Cleaves phosphorylated sphingoid bases (PSBs), such as sphingosine-1-phosphate, into fatty aldehydes and phosphoethanolamine

Pathways
Sphingolipid metabolism (PW002479); Sphingolipid metabolism (ec00600)

Metabolites
O-Phosphoethanolamine; Sphinganine 1-phosphate; Palmitaldehyde; Phytosphingosine 1-phosphate; 2-hydroxyhexadecanal

Gene Ontology
Function: carbon-carbon lyase activity; carboxy-lyase activity; binding; cofactor binding; pyridoxal phosphate binding; catalytic activity; lyase activity
Process: cellular metabolic process; organic acid metabolic process; oxoacid metabolic process; carboxylic acid metabolic process; metabolic process

References
PMID 9169867, PMID 9334171, PMID 14562106